LncRNAs and circRNAs in the PD-1/PD-L1 pathway in cancer immunotherapy
The role of lncRNAs and circRNAs in the PD-1/PD-L1 pathway in cancer immunotherapy. Wenxiao Jiang, et al. Mol Cancer. 2021;20:116. PMC8424797, F3

Several circRNAs regulate the PD-1/PD-L1 pathway in cancer

Candidate Homo sapiens genes, from OCR of the figure and alias matching: TERT, ZEB1, CMTM6, CMTM4, CD4, UBAP2, CDR1-AS
